Organism: Mus musculus
Source: CORUM 5.0

Subunits:
1. Gdnf
2. Gfra1
3. Ret

Complex: Ret-Gfra1-Gdnf complex